Compound: Dimethyl phthalate
KEGG compound C11233

Properties
Formula: C10H10O4
Exact mass: 194.0579
Mol weight: 194.18

Classification
Pesticides > Pesticides > Others > Insect repellents
Anatomical Therapeutic Chemical (ATC) classification > P ANTIPARASITIC PRODUCTS, INSECTICIDES AND REPELLENTS > P03 ECTOPARASITICIDES, INCL. SCABICIDES, INSECTICIDES AND REPELLENTS > P03B INSECTICIDES AND REPELLENTS > P03BX Other insecticides and repellents > P03BX02 Dimethylphthalate

Comment
ATC code: P03BX02

Cross-references
CAS: 131-11-3
PubChem: 13412
ChEBI: 4609
NIKKAJI: J5.557C
